Pathway figure: Microfilaments and Microtubules Alternately Coordinate the Multistep Endosomal Trafficking of Classical Swine Fever Virus
Paper: Microfilaments and Microtubules Alternately Coordinate the Multistep Endosomal Trafficking of Classical Swine Fever Virus. Yan Cheng, et al. J Virol. 2021 May;95(10):e02436-20. PMC8139654, F11
Possible Homo sapiens genes, matched automatically to the figure's text: RHOA, EGFR, CDC42, RAC1, ROCK1, LIMK1, PAK1, LAMP1

Caption: Schematic model depicting cytoskeleton network coordinates the multistep endosomal trafficking of CSFV after endocytosis in PK-15 cells. At the early stage of infection, CSFV stimulates the phosphorylation of cofilin through the EGFR-PI3K/MAPK-RhoA/Rac1/Cdc42 signaling pathway, followed by the rearrangement of F-actin. CSFV entry into PK-15 cells through clathrin-mediated endocytosis with the help of F-actin. It is then trafficked through the early endosomes to the late endosomes along the actin. CSFV is continuously trafficked through the late endosomes to the lysosomes along the microtubules, which require a molecular motor, dynein.
